# Caspase 6 complex
Type: complex
Organism: Homo sapiens
Identifier: SIGNOR-C228
Members: CASP6

Targets:
1. Caspase 6 complex (complex) up-regulates CASP8 by cleavage. PMID 11455969
2. Caspase 6 complex (complex) down-regulates LMNA by cleavage. PMID 11058599